Pathogenesis of T2D: adipose tissue, the pancreas, NLRP3 and T2D
A role for the NLRP3 inflammasome in metabolic diseases and did Warburg miss inflammation?. Haitao Wen, et al. Nat Immunol. ;13(4):352-357. PMC4090390, F1

A model for the pathogenesis of T2D: adipose tissue, the pancreas, NLRP3 and T2D. In adipose tissue, elevated levels of saturated free fatty acids decrease the activity of AMPK, a central regulator of energy biosynthesis and lipid metabolism, leading to defective autophagy of mitochondria (Mitophagy). The accumulation of dysfunctional mitochondria then enhances mitochondrial ROS generation and the release of mitochondrial DNA into cytosol, both of which promotes NLRP3 inflammasome activation and IL-1β release. The active IL-1β induces the activation of JNK and IKK through IL-1 receptor, which impair the insulin-insulin receptor (IR), insulin receptor substrate-1 (IRS-1), and PI3K-Akt signaling pathway. In the pancreas, the accumulation of IAPP activates the NLRP3 inflammasome and promotes IL-1β release from macrophages, which causes β-cell dysfunction and death.

Text mining of the figure suggests these Homo sapiens genes: IAPP, IL1B, IRS1
